5-Hydroxylysine (cpd00889) in ModelSEED biochemistry

formula C7H14N3O3R2, charge 1, mass 163.0; SMILES *NC(=O)[C@H](CC[C@@H](O)C[NH3+])NC(*)=O

Synonyms: L-erythro-5-Hydroxy-L-lysine; Procollagen 5-hydroxy-L-lysine; Procollagen L-erythro-5-hydroxy-L-lysine; Procollagen L-erythro-5-hydroxylysine

KEGG C01211

Formed in:
- O2 + 2-Oxoglutarate + Protein lysine <=> CO2 + Succinate + 5-Hydroxylysine (rxn06370, EC 1.14.11.4)
Consumed in:
- GTP + 5-Hydroxylysine <=> GDP + 5-Phosphonooxy-L-lysine (rxn02422, EC 2.7.1.81)
- UDP-galactose + 5-Hydroxylysine <=> UDP + H+ + Procollagen 5-(D-galactosyl)-L-lysine (rxn02423, EC 2.4.1.50)